Pathway figure: Molecular characterization of Treponema denticola infection-induced bone and soft tissue transcriptional profiles.
Paper: Molecular characterization of Treponema denticola infection-induced bone and soft tissue transcriptional profiles. V. Bakthavatchalu, et al. Mol Oral Microbiol. ;25(4):260-274. PMC3011892, Figure 5
Automatic matches of the figure's words to Homo sapiens gene names (unchecked): MALL, PCNA, CDK7, CDK2, E2F1, ORC2

Caption: Cell Cycle pathway containing Treponema denticola differentially regulated genes in calvarial soft tissue compared with sham-infected controls at P ≤ 0.05, adapted from Pathway Express and using the Kyoto Encyclopedia of Genes and Genomes nomenclature. Red indicates induction, blue indicates repression, and green indicates no change in gene expression. An arrow indicates a molecular interaction resulting in mitogen-activated protein kinase (MAPK) signaling pathway, transforming growth factor-β (TGF-β) cytokine, apoptosis, ubiquitin-mediated proteolysis and a line without an arrowhead indicates a molecular interaction resulting in inhibition.
